tgfb3 (ZFIN:ZDB-GENE-030723-4)
GO-CAM causal activity model. Organism: Danio rerio.

Annotated activities:
- tgfb3 acts causally upstream of or within hematopoietic stem cell differentiation [genetic interaction: PMID 27499523]
- tgfb3 acts causally upstream of or within transforming growth factor beta receptor signaling pathway [sequence similarity: PMID 15739231]
- tgfb3 acts causally upstream of or within regulation of ossification [mutant phenotype: PMID 20406684]
- tgfb3 acts causally upstream of or within regulation of cartilage development [mutant phenotype: PMID 20406684]